Transfer of phosphocholine: reactions of human microbiome metabolites

Source: MiMeDB, the Microbial Metabolites Database

Reactions (main precursor => main product):
L-Serine => CMP; enzyme: Phosphocholine transferase AnkX; found in 1 microbe, among them Legionella pneumophila; source RHEA